Taurodeoxycholic Acid
Homo sapiens, Comparative Toxicogenomics Database, MeSH D013657

Taurodeoxycholic Acid results in increased activity of protein:
- CASP3, CASP9 (PMID 12773247)
- MAPK14 (PMID 14762791)
- NR1H4 (PMID 17567710)

Taurodeoxycholic Acid affects the folding of protein:
- PNLIP (PMID 19346257)

Interactions in context:
- ABCB11 protein results in increased transport of Taurodeoxycholic Acid (PMID 35101544)
- Aconitine inhibits the reaction [ABCB11 protein results in increased transport of Taurodeoxycholic Acid] (PMID 35101544)
- aurantio-obtusin inhibits the reaction [ABCB11 protein results in increased transport of Taurodeoxycholic Acid] (PMID 35101544)
- carboxyatractyloside inhibits the reaction [ABCB11 protein results in increased transport of Taurodeoxycholic Acid] (PMID 35101544)
- celastrol inhibits the reaction [ABCB11 protein results in increased transport of Taurodeoxycholic Acid] (PMID 35101544)
- cryptotanshinone inhibits the reaction [ABCB11 protein results in increased transport of Taurodeoxycholic Acid] (PMID 35101544)
- Cyclosporine inhibits the reaction [ABCB11 protein results in increased transport of Taurodeoxycholic Acid] (PMID 35101544)
- dihydrotanshinone I inhibits the reaction [ABCB11 protein results in increased transport of Taurodeoxycholic Acid] (PMID 35101544)
- diosbulbin B metabolite inhibits the reaction [ABCB11 protein results in increased transport of Taurodeoxycholic Acid] (PMID 35101544)
- diosbulbin B promotes the reaction [ABCB11 protein results in increased transport of Taurodeoxycholic Acid] (PMID 35101544)
- Enzymes and Coenzymes inhibits the reaction [celastrol inhibits the reaction [ABCB11 protein results in increased transport of Taurodeoxycholic Acid]] (PMID 35101544)
- Enzymes and Coenzymes inhibits the reaction [diosbulbin B promotes the reaction [ABCB11 protein results in increased transport of Taurodeoxycholic Acid]] (PMID 35101544)
- Enzymes and Coenzymes inhibits the reaction [isobavachalcone inhibits the reaction [ABCB11 protein results in increased transport of Taurodeoxycholic Acid]] (PMID 35101544)
- Enzymes and Coenzymes inhibits the reaction [rhein promotes the reaction [ABCB11 protein results in increased transport of Taurodeoxycholic Acid]] (PMID 35101544)
- Enzymes and Coenzymes inhibits the reaction [saikosaponin D analog inhibits the reaction [ABCB11 protein results in increased transport of Taurodeoxycholic Acid]] (PMID 35101544)
- Enzymes and Coenzymes inhibits the reaction [saikosaponin D inhibits the reaction [ABCB11 protein results in increased transport of Taurodeoxycholic Acid]] (PMID 35101544)
- Enzymes and Coenzymes promotes the reaction [saikogenin A analog inhibits the reaction [ABCB11 protein results in increased transport of Taurodeoxycholic Acid]] (PMID 35101544)
- Enzymes and Coenzymes promotes the reaction [saikogenin A inhibits the reaction [ABCB11 protein results in increased transport of Taurodeoxycholic Acid]] (PMID 35101544)
- Enzymes and Coenzymes promotes the reaction [Troglitazone inhibits the reaction [ABCB11 protein results in increased transport of Taurodeoxycholic Acid]] (PMID 35101544)
- [Glyburide results in decreased activity of ABCB11 protein] which results in decreased export of Taurodeoxycholic Acid (PMID 20147439)
- isobavachalcone inhibits the reaction [ABCB11 protein results in increased transport of Taurodeoxycholic Acid] (PMID 35101544)
- kansuinin A inhibits the reaction [ABCB11 protein results in increased transport of Taurodeoxycholic Acid] (PMID 35101544)
- kansuinin B inhibits the reaction [ABCB11 protein results in increased transport of Taurodeoxycholic Acid] (PMID 35101544)
- [Ketoconazole results in decreased activity of ABCB11 protein] which results in decreased export of Taurodeoxycholic Acid (PMID 20147439)
- mesaconitine inhibits the reaction [ABCB11 protein results in increased transport of Taurodeoxycholic Acid] (PMID 35101544)
- [NADP co-treated with Uridine Diphosphate Glucuronic Acid co-treated with Phosphoadenosine Phosphosulfate] promotes the reaction [[Enzymes and Coenzymes results in increased metabolism of diosbulbin B] inhibits the reaction [ABCB11 protein results in increased transport of Taurodeoxycholic Acid]] (PMID 35101544)
- [NADP co-treated with Uridine Diphosphate Glucuronic Acid co-treated with Phosphoadenosine Phosphosulfate] promotes the reaction [[Enzymes and Coenzymes results in increased metabolism of saikogenin A analog] inhibits the reaction [ABCB11 protein results in increased transport of Taurodeoxycholic Acid]] (PMID 35101544)
- [NADP co-treated with Uridine Diphosphate Glucuronic Acid co-treated with Phosphoadenosine Phosphosulfate] promotes the reaction [[Enzymes and Coenzymes results in increased metabolism of saikogenin A] inhibits the reaction [ABCB11 protein results in increased transport of Taurodeoxycholic Acid]] (PMID 35101544)
- NADP promotes the reaction [[Enzymes and Coenzymes results in increased metabolism of diosbulbin B] inhibits the reaction [ABCB11 protein results in increased transport of Taurodeoxycholic Acid]] (PMID 35101544)
- NADP promotes the reaction [[Enzymes and Coenzymes results in increased metabolism of saikogenin A analog] inhibits the reaction [ABCB11 protein results in increased transport of Taurodeoxycholic Acid]] (PMID 35101544)
- NADP promotes the reaction [[Enzymes and Coenzymes results in increased metabolism of saikogenin A] inhibits the reaction [ABCB11 protein results in increased transport of Taurodeoxycholic Acid]] (PMID 35101544)
- rhein metabolite inhibits the reaction [ABCB11 protein results in increased transport of Taurodeoxycholic Acid] (PMID 35101544)
- rhein promotes the reaction [ABCB11 protein results in increased transport of Taurodeoxycholic Acid] (PMID 35101544)
- saikogenin A analog inhibits the reaction [ABCB11 protein results in increased transport of Taurodeoxycholic Acid] (PMID 35101544)
- saikogenin A inhibits the reaction [ABCB11 protein results in increased transport of Taurodeoxycholic Acid] (PMID 35101544)
- saikogenin F inhibits the reaction [ABCB11 protein results in increased transport of Taurodeoxycholic Acid] (PMID 35101544)
- saikosaponin D analog inhibits the reaction [ABCB11 protein results in increased transport of Taurodeoxycholic Acid] (PMID 35101544)
- saikosaponin D inhibits the reaction [ABCB11 protein results in increased transport of Taurodeoxycholic Acid] (PMID 35101544)
- tanshinone inhibits the reaction [ABCB11 protein results in increased transport of Taurodeoxycholic Acid] (PMID 35101544)
- toosendanin inhibits the reaction [ABCB11 protein results in increased transport of Taurodeoxycholic Acid] (PMID 35101544)
- Troglitazone inhibits the reaction [ABCB11 protein results in increased transport of Taurodeoxycholic Acid] (PMID 35101544)
- [Troglitazone results in decreased activity of ABCB11 protein] which results in decreased export of Taurodeoxycholic Acid (PMID 20147439)
- Taurodeoxycholic Acid inhibits the reaction [ABCC1 protein results in increased export of 2',7'-bis-(carboxypropyl)-5(6)-carboxyfluorescein] (PMID 16101123)
- ursodoxicoltaurine inhibits the reaction [Taurodeoxycholic Acid results in increased activity of CASP3 protein] (PMID 12773247)
- ursodoxicoltaurine inhibits the reaction [Taurodeoxycholic Acid results in increased activity of CASP9 protein] (PMID 12773247)
- CYP3A4 protein results in increased hydroxylation of Taurodeoxycholic Acid (PMID 36473578)
- Taurodeoxycholic Acid inhibits the reaction [Isoniazid results in increased expression of HMOX1 mRNA] (PMID 40015660)
- SLC10A1 protein results in increased uptake of Taurodeoxycholic Acid (PMID 34079822)
- Sodium deficiency inhibits the reaction [SLC10A1 protein results in increased uptake of Taurodeoxycholic Acid] (PMID 34079822)
- SLC10A2 protein results in increased uptake of Taurodeoxycholic Acid (PMID 34079822)
- Sodium deficiency inhibits the reaction [SLC10A2 protein results in increased uptake of Taurodeoxycholic Acid] (PMID 34079822)

Effects on cell and tissue processes:
- Taurodeoxycholic Acid results in increased apoptotic DNA fragmentation, in Hep G2 Cells (PMID 12773247)
- ursodoxicoltaurine inhibits the reaction [Taurodeoxycholic Acid results in increased apoptotic DNA fragmentation], in Hep G2 Cells (PMID 12773247)
- Taurodeoxycholic Acid results in increased apoptotic process, in Hep G2 Cells (PMID 12773247)
- ursodoxicoltaurine inhibits the reaction [Taurodeoxycholic Acid results in increased apoptotic process], in Hep G2 Cells (PMID 12773247)
- [deoxynivalenol affects bile acid and bile salt transport] which results in decreased transport of Taurodeoxycholic Acid, in Caco-2 Cells (PMID 35224661)
- [Tobramycin affects cellular response to bile acid] which results in decreased transport of Taurodeoxycholic Acid, in Caco-2 Cells (PMID 36889625)
- Taurodeoxycholic Acid inhibits the reaction [[Isoniazid results in increased detection of oxidative stress] which results in increased abundance of Reactive Oxygen Species], in Hep G2 Cells (PMID 40015660)
- [[Bile Acids and Salts co-treated with Isoniazid] results in increased import across plasma membrane] which results in increased uptake of Taurodeoxycholic Acid, in Hepatocytes, Cell Line, Tumor (PMID 32673658)
- Taurodeoxycholic Acid inhibits the reaction [[Isoniazid results in increased reactive oxygen species metabolic process] which results in increased abundance of Reactive Oxygen Species], in Hep G2 Cells, Mitochondria (PMID 40015660)
- [Ribavirin affects taurine metabolic process] which results in decreased abundance of Taurodeoxycholic Acid, in Lung, Cell Line, Tumor (PMID 36529159)
